ferulate degradation

Source: MetaCyc pathway diagram

Identifier: PWY-6343

Processes:
1. ferulate + ATP + coenzyme A => feruloyl-CoA + diphosphate + AMP
   catalysed by: 4CL3; FerA; 4-coumarate coenzyme A ligase 1
2. H2O + feruloyl-CoA => 4-hydroxy-3-methoxyphenyl-β-hydroxypropanoyl-CoA
   catalysed by: hydroxycinnamoyl-CoA hydratase lyase; FerB; feruloyl-CoA hydratase/lyase
3. 4-hydroxy-3-methoxyphenyl-β-hydroxypropanoyl-CoA => vanillin + acetyl-CoA
   catalysed by: hydroxycinnamoyl-CoA hydratase lyase; feruloyl-CoA hydratase/lyase; FerB
